# deoxyribonuclease I
EC 3.1.21.1
Class: Hydrolases > Acting on ester bonds > Endodeoxyribonucleases producing 5'-phosphomonoesters
Also called: pancreatic DNase; DNase; thymonuclease, dornase; dornava; dornavac; pancreatic deoxyribonuclease; pancreatic dornase; deoxyribonuclease (pancreatic); pancreatic DNase; DNAase; deoxyribonucleic phosphatase; DNase I; alkaline deoxyribonuclease; alkaline DNase; endodeoxyribonuclease I; DNA depolymerase; Escherichia coli endonuclease I; deoxyribonuclease A; DNA endonuclease; DNA nuclease

Reaction
Endonucleolytic cleavage to 5'-phosphodinucleotide and 5'-phosphooligonucleotide end-products

Comment
Preference for double-stranded DNA.

Orthologs
deoxyribonuclease I (endA, K01150): E. coli endA
deoxyribonuclease-1 (DNASE1, K11994): human DNASE1

History
EC 3.1.21.1 created 1961 as EC 3.1.4.5, transferred 1978 to EC 3.1.21.1, modified 1981

References
PRIVAT DE GARILHE M and LASKOWSKI M. Study of the enzymatic degradation of deoxyribonucleic acid by two different deoxyribonucleopolymerases. J Biol Chem 215:269-76 (1955) PMID:14392161
Kunitz M. Isolation of Crystalline Desoxyribonuclease From Beef Pancreas. Science 108:19-20 (1948) PMID:17809290
Laskowski M. , Sr. Venom exonuclease. In: Boyer PD (ed). The Enzymes. 3rd ed. Vol. 4. New York: Academic Press; 1971. p. 313-328.
